POM121: pathway-derived functional interactions
Reactome functional interaction network. Organism: Homo sapiens.

- POM121 acts on [activation, catalysis, same complex, shared input] KPNB1, RAN.
- POM121 acts on [activation, catalysis] KPNA1.
- POM121 acts on [activation, same complex, shared input] ALYREF, CASC3, EIF4A3, MAGOH, MAGOHB, NCBP1, NCBP2, NXF1, NXF2, NXT1, POLDIP3, RBM8A, RNPS1, SRRM1, UPF3B, XPO1.
- POM121 acts on [activation, shared input] CDC40, CHTOP, DHX38, SARNP, SLU7, SRSF1, SRSF11, SRSF2, SRSF3, SRSF4, SRSF5, SRSF6, SRSF7, SRSF9, THOC1, THOC2, THOC3, THOC5, THOC6, THOC7, U2AF1, U2AF1L4, U2AF2, ZC3H11A.
- POM121 acts on [activation] CPSF1, CPSF2, CPSF3, CPSF4, DDX20, EIF4E, FIP1L1, GEMIN2, GEMIN4, GEMIN5, GEMIN6, GEMIN7, GEMIN8, PHAX, SLBP, SMN1, SNRPB, SNRPD1, SNRPD2, SNRPD3, SNRPE, SNRPF, SNRPG, SNUPN, SYMPK, WDR33.
- POM121 acts on [catalysis, same complex, shared input] RANBP2.
- POM121 acts on [catalysis, same complex] UBE2I.
- POM121 acts on [catalysis, same reaction] KPNA2.
- POM121 acts on [catalysis] AGO2, AURKB, BIRC5, CDCA8, GCK, GCKR, HDAC4, HIKESHI, HNRNPC, HSPA1B, INCENP, IPO8, KPNA3, KPNA4, KPNA5, KPNA7, MDM2, PML, SP100, SUMO1, SUMO2, SUMO3, TOP2A, XPOT.
- POM121 inhibits (-) [inhibition] IRF3, IRF7.
- POM121 is acted on by [catalysis] CCNB1, CCNB2, CDK1, NEK6, NEK9.
- POM121 is functionally linked, without direction, to [same complex, shared input] AAAS, AHCTF1, BANF1, HMGA1, NDC1, NPM1, NUP107, NUP133, NUP153, NUP155, NUP160, NUP188, NUP205, NUP210, NUP214, NUP35, NUP37, NUP42, NUP43, NUP50, NUP54, NUP58, NUP62, NUP85, NUP88, NUP93, NUP98, PSIP1, RAE1, SEC13, SEH1L, TPR.
- POM121 is functionally linked, without direction, to [same complex] RANGAP1.
- POM121 is functionally linked, without direction, to [same reaction] GLE1, PIAS3.
- POM121 is functionally linked, without direction, to [shared input] DYNC1H1, DYNC1I1, DYNC1I2, DYNC1LI1, DYNC1LI2, DYNLL1, DYNLL2, POM121C.
- POM121 is inhibited by (-) [inhibition] ISG15.